Reaction: H2O2 + 3,4-Dimethoxyphenethylalcohol <-> 2 H2O + Oxidized donor (SABIO-RK)
MetaNetX Reaction: MNXR133092

Phanerochaete chrysosporium: lignin peroxidase (EC 1.11.1.14). Source: Mechanistic features of lignin peroxidase-catalyzed oxidation of substituted phenols and 1,2-dimethoxyarenes (PMID 12857756).
  3,4-Dimethoxyphenethylalcohol + H2O2 => H2O + Oxidized donor; rate law Michaelis-Menten; pH 3.5; kcat 13 ± 1 s^-1, Km(3,4-Dimethoxyphenethylalcohol) 6.1e-05 ± 1.6e-05 M, concentration(unknown compound) 2e-07 M, concentration(3,4-Dimethoxyphenethylalcohol) 0 to 0.002 M, concentration(H2O2) 0.0003 M
  H2O2 + 3,4-Dimethoxyphenethylalcohol => H2O + Oxidized donor; rate law Michaelis-Menten; pH 3.5; concentration(3,4-Dimethoxyphenethylalcohol) 0 to 0.001 M, concentration(H2O2) 1e-06 M, concentration(unknown compound) 5e-07 M, Km(3,4-Dimethoxyphenethylalcohol) 8.7e-05 ± 2.9e-05 M, kcat 15 ± 1 s^-1